RHEA:36591: 2-haloacrylate reductase

Enzyme classification: EC 1.3.1.103, 2-haloacrylate reductase
Equation: (S)-2-chloropropanoate + NADP(+) = 2-chloroacrylate + NADPH + H(+)
Left side:
- (S)-2-chloropropanoate: CHEBI:73934; formula C3H4ClO2, charge -1; SMILES C[C@H](Cl)C(=O)[O-]
- NADP(+) [NADP(3−)]: CHEBI:58349; formula C21H25N7O17P3, charge -3; SMILES NC(=O)c1ccc[n+]([C@@H]2O[C@H](COP(=O)([O-])OP(=O)([O-])OC[C@H]3O[C@@H](n4cnc5c(N)ncnc54)[C@H](OP(=O)([O-])[O-])[C@@H]3O)[C@@H](O)[C@H]2O)c1
Right side:
- 2-chloroacrylate: CHEBI:73935; formula C3H2ClO2, charge -1; SMILES C=C(Cl)C(=O)[O-]
- NADPH [NADPH(4−)]: CHEBI:57783; formula C21H26N7O17P3, charge -4; SMILES NC(=O)C1=CN([C@@H]2O[C@H](COP(=O)([O-])OP(=O)([O-])OC[C@H]3O[C@@H](n4cnc5c(N)ncnc54)[C@H](OP(=O)([O-])[O-])[C@@H]3O)[C@@H](O)[C@H]2O)C=CC1
- H(+) [hydron]: CHEBI:15378; formula H, charge 1; SMILES [H+]
Reaction SMILES (left to right): C[C@H](Cl)C(=O)[O-].NC(=O)C1=CC=C[N+]([C@@H]2O[C@H](COP(=O)([O-])OP(=O)([O-])OC[C@H]3O[C@@H](N4C=NC5=C4N=CN=C5N)[C@H](OP(=O)([O-])[O-])[C@@H]3O)[C@@H](O)[C@H]2O)=C1>>C=C(Cl)C(=O)[O-].NC(=O)C1=CN([C@@H]2O[C@H](COP(=O)([O-])OP(=O)([O-])OC[C@H]3O[C@@H](N4C=NC5=C4N=CN=C5N)[C@H](OP(=O)([O-])[O-])[C@@H]3O)[C@@H](O)[C@H]2O)C=CC1.[H+]
Status: approved, chemically balanced.
Gene Ontology function: GO:0102523 2-chloroacrylate reductase activity
Cross-references: MetaCyc RXN-14536; KEGG R10418

Enzymes curated in Swiss-Prot (1 proteins, 1 organisms):
- Burkholderia sp: caa43, 2-haloacrylate reductase (Q59I44; experimental; PMID:15781461)

Literature: PMID:15781461
